2-amino-6-(hydroxymethyl)-7,8-dihydropteridin-4-ol (cpd16763) in ModelSEED biochemistry

Formed in:
- Dihydroneopterin <=> Glycolaldehyde + 2-amino-6-(hydroxymethyl)-7,8-dihydropteridin-4-ol (rxn12952)
Consumed in:
- ATP + 2-amino-6-(hydroxymethyl)-7,8-dihydropteridin-4-ol <=> AMP + (2-amino-4-hydroxy-7,8-dihydropteridin-6-yl)methyl-trihydrogen-diphosphate (rxn12953)
- ABEE + 2-amino-6-(hydroxymethyl)-7,8-dihydropteridin-4-ol <=> H2O + Dihydropteroate (rxn12955)